SynGO synapse annotation of Cd44
Organism: Rattus norvegicus
Type: Gene Ontology causal activity model
Rationale: Immunogold particles were frequently associated with asymmetric synapses (Figure 1B). Of interest, CD44 labeling in the CA3 stratum radiatum was detected at both presynaptic and postsynaptic sites. The quantitative analysis of the number of gold particles in dendritic spines and axonal boutons confirmed a significant association between gold particles and these compartments compared with an expected random distribution (dendritic spines: x^2 = 1140.37, p < 0.00001; axonal boutons: x^2 = 217.739, p < 0.00001). Specificity of the antibody (polyclonal sheep IgG; R&D Systems) has been tested in PMID 25300795 (Skupien et al., 2014, JCS 127:5038; Fig. 2) by shRNA knock down.. Experimental description: To further explore the subcellular distribution of CD44, we used immunogold labeling in the adult rat hippocampus (p. 4056/Results section)

Annotated activities:
1. activity of Cd44 [electron microscopy, immunodetection assay: PMID 27798233]
   occurs in: presynapse (part of glutamatergic synapse (part of hippocampal formation)) [PMID 27798233]

Gene products: Cd44